Automatic matches of the figure's words to Homo sapiens gene names (unchecked): ACTG2, ACTA1, ACTG1, ACTA2, ACTC1, ACTB

Caption: Laminin, which is present in the extracellular matrix surrounding the myofiber membrane, binds to α dystroglycan. This interaction requires the O-mannosyl-linked glycans present in the middle third of the α dystroglycan molecule. α dystroglycan binds to β dystroglycan, which spans the muscle membrane. The intracellular domain of β dystroglycan binds to dystrophin, which links the complex both to actin and to number of signaling components. The sarcoglycans are additional transmembrane components within the dystrophin-associated glycoprotein complex.
Paper: Congenital Muscular Dystrophies Involving the O-Mannose Pathway. Paul T. Martin. Curr Mol Med. ;7(4):417-425. PMC2855644, Fig. (1)
Pathway figure: Congenital Muscular Dystrophies Involving the O-Mannose Pathway
